Pathway figure: A summary of the BAL proteome and signaling pathways in this study
Paper: Differential Effects of Human SP-A1 and SP-A2 on the BAL Proteome and Signaling Pathways in Response to Klebsiella pneumoniae and Ozone Exposure. Guirong Wang, et al. Front Immunol. 2019;10:561. PMC6443908, Figure 9

Caption: A summary of the BAL proteome and signaling pathways in this study. This figure, following synthesis of all the data, depicts patterns of male (M) and female (F) mice of SP-A1 vs. KO, SP-A2 vs. KO, and SP-A2 vs. SP-A1 after FA or ozone exposure and bacterial infection. An up (↑) arrow (red) and down (↓) arrow (green) indicate increases (>25%) and decreases (>-25%), respectively. The percentage of changed proteins (>25% increase or >-25% decrease) is shown under M and F. In the signaling pathway of related proteins, up (↑) arrows (red) indicate that the number of proteins involved in the signaling pathways with increases (>25%) is more than that of the proteins showing decreases (>-25%). The number in double up (↑↑) arrows (red) is more than in single up (↑) arrows (red). Down (↓) arrows (green) indicates that the number of decreased proteins (>-25%) is more than the number of increased proteins. “=” means no marked changes of proteins (<25%). Based on this model, we found differential effects of SP-A genotypes and sex on the patterns of BAL proteomes and signaling pathways in response to ozone exposure and bacterial infection.
